Equation: guanine + H2O + H(+) = xanthine + NH4(+)
Left side:
- guanine: CHEBI:16235; formula C5H5N5O, charge 0; SMILES Nc1nc2[nH]cnc2c(=O)[nH]1
- H2O [water]: CHEBI:15377; formula H2O, charge 0; SMILES O
- H(+) [hydron]: CHEBI:15378; formula H, charge 1; SMILES [H+]
Right side:
- xanthine [9H-xanthine]: CHEBI:17712; formula C5H4N4O2, charge 0; SMILES O=c1[nH]c(=O)c2nc[nH]c2[nH]1
- NH4(+) [ammonium]: CHEBI:28938; formula H4N, charge 1; SMILES [NH4+]
Reaction SMILES (left to right): NC1=NC2=C(N=CN2)C(=O)N1.[H]O[H].[H+]>>O=C1NC(=O)C2=C(NC=N2)N1.[H][N+]([H])([H])[H]
Status: approved, chemically balanced.

Enzymes curated in Swiss-Prot (11 proteins, 11 organisms):
- Drosophila melanogaster (Fruit fly): DhpD (Q9VMY9; experimental; PMID:19567870)
- Escherichia coli (strain K12): guaD (P76641; physiological direction left-to-right; experimental; PMID:10913105)
- Homo sapiens (Human): GDA (Q9Y2T3; physiological direction left-to-right; experimental; PMID:10075721, PMID:22662200)
- Saccharomyces cerevisiae (strain ATCC 204508 / S288c) (Baker's yeast): GUD1 (Q07729; experimental; PMID:15565584)
- Bacillus subtilis (strain 168): guaD (O34598)
- Deinococcus radiodurans (strain ATCC 13939 / DSM 20539 / JCM 16871 / CCUG 27074 / LMG 4051 / NBRC 15346 / NCIMB 9279 / VKM B-1422 / R1): guaD (Q9RYX4)
- Dictyostelium discoideum (Social amoeba): guaD (Q86AW9)
- Mus musculus (Mouse): Gda (Q9R111; physiological direction left-to-right; curator inference; PMID:10075721)
- Pongo abelii (Sumatran orangutan) (Pongo pygmaeus abelii): GDA (Q5RAV9; by similarity)
- Rattus norvegicus (Rat): Gda (Q9WTT6; by similarity)
- Schizosaccharomyces pombe (strain 972 / ATCC 24843) (Fission yeast): SPCC1672.03c (O14057)

Literature: PMID:10913105

Enzyme classification: EC 3.5.4.3, guanine deaminase
Gene Ontology function: GO:0008892 guanine deaminase activity
Cross-references: EcoCyc GUANINE-DEAMINASE-RXN; MetaCyc GUANINE-DEAMINASE-RXN; Reactome R-HSA-74255.8; KEGG R01676
Rhea entry RHEA:14665.
